Text mining of the figure suggests these Homo sapiens genes: TPR, CUL1, SKP1

Caption: (a) The state of the auxin signalling pathway under low auxin conditions. Auxin responsive factors (ARFs) are bound as dimers (CTD, C‐terminal dimerization domain) to auxin‐responsive elements (AuxREs) on the DNA with their B3‐type DNA‐binding domain. Aux/IAA dimers are bound via their domain III/IV to a type I/II Phox/Bem1p (PB1) protein–protein interaction domain. Domain I of Aux/IAAs interacts with TOPLESS and TOPLESS‐RELATED corepressors (TPL/TPR) that recruit a histone deacetylase (HDAC). Resulting modifications of the DNA lead to down‐regulation of the transcriptional activity of auxin‐regulated genes. (b) The state of the auxin signalling pathway under high auxin conditions. Auxin acts as molecular glue between domain II of Aux/IAA proteins and the SCFTIR1 E3 ubiquitin ligase complex (subunits: Skp1, S‐phase kinase‐associated protein 1; Rbx1, RING‐box protein 1; Cul1, Cullin 1; TIR1 F‐box, F‐box protein). Ubiquitin (Ub) is first activated by the E1 ubiquitin‐activating enzyme and then bound to domain II of Aux/IAA proteins via an E2 ubiquitin‐conjugating enzyme and the Rbx1 subunit of the SCFTIR1 E3 ubiquitin ligase. The ubiquitinated Aux/IAA proteins are degraded in the 26S proteasomes and are no longer bound to ARF dimers. ARF dimers are released and can now operate as transcriptional activators or repressors
Paper: Manipulation of auxin signalling by plant viruses. Maximilian Müllender, et al. Mol Plant Pathol. 2021 Nov;22(11):1449-1458. PMC8518663, F1
Pathway figure: Manipulation of auxin signalling by plant viruses
